Integrated Network of Next-Generation Redox Mediators Converging on the Nrf2 Axis and Metal-Dependent Cell Death Control
Next-Generation Redox Mediators: Itaconate, Nitro-Fatty Acids, Reactive Sulfur Species and Succinate as Emerging Switches in Predictive Redox Medicine. Luca Gammeri, et al. Antioxidants (Basel). 2026 Apr;15(4). PMC13138660, F6

Integrated Network of Next-Generation Redox Mediators Converging on the Nrf2 Axis and Metal-Dependent Cell Death Control. The mitochondrial metabolic hub serves as a generator of key signaling molecules. Itaconate, produced by the enzyme IRG1 (ACOD1), and Reactive Sulfur Species (RSS), generated via the trans-sulfuration pathway (CBS/CSE/3-MST), are released into the cytosol. Additionally, lipid-derived Nitro-Fatty Acids (NO2-FA) are formed via nitration of unsaturated fatty acids. These distinct mediators converge functionally on the redox sensor Keap1. Through specific post-translational modifications of cysteine residues—alkylation (by Itaconate and NO2-FA) or persulfidation (by RSS)—they inactivate Keap1. This disruption prevents Nrf2 ubiquitination, facilitating its nuclear translocation. Inside the nucleus, Nrf2 binds to Antioxidant Response Elements (ARE), driving the expression of critical cytoprotective genes (e.g., GPX4, HMOX1, SLC7A11, NQO1). The resulting proteome remodels the cellular environment to inhibit ferroptosis (by limiting lipid peroxidation) and modulate cuproptosis (by regulating metal homeostasis). Concurrently, Succinate accumulates due to SDH inhibition by Itaconate, signaling independently through the SUCNR1 receptor and HIF-1α stabilization, while the electrophilic mediators exert broad anti-inflammatory effects by inhibiting the NF-κB pathway. Red arrows indicate inhibition

Candidate Homo sapiens genes, from OCR of the figure and alias matching: KEAP1, CBS, SUCNR1
